MNXR129573: pyridoxal phosphatase

Reaction: 4-pyridoxate + phosphate = 4-Pyridoxic acid 5-phosphate + H2O
Not balanced or not checked.
Compounds:
- 4-pyridoxate (MNXM1530; chebi:30959), C8H8NO4, charge -1, SMILES CC1=NC=C(CO)C(C(=O)[O-])=C1O
- phosphate (MNXM9; chebi:43474), HO4P, charge -2, SMILES [H]OP(=O)([O-])[O-]
- 4-Pyridoxic acid 5-phosphate (MNXM166471; sabiorkM:25081)
- H2O (WATER; mnx:WATER), H2O, charge 0, SMILES [H]O[H]
EC numbers: 3.1.3.74 (pyridoxal phosphatase)

The same reaction in each source database:
- SABIO-RK 10269: H2O + 4-Pyridoxic acid 5-phosphate = Phosphate + 4-Pyridoxate
